Organism: Homo sapiens
Source: PhosphoSitePlus regulatory sites

Modified sites with a known effect (8):
- K23 ubiquitylation: SCFRARVkMYIQVEP | function: protein degradation | process: signaling pathway regulation | note: RLR signaling | PMID 29117565
- K43 ubiquitylation: TFLPAEVkEQIQRTV | function: protein degradation | process: signaling pathway regulation | note: RLR signaling | PMID 29117565
- K68 ubiquitylation: LLLSTLEkGVWHLGW | function: protein degradation | process: signaling pathway regulation | note: RLR signaling | PMID 29117565
- S88 phosphorylation: EALRRTGsPLAARYM | domain CARD_2 | function: molecular association, regulation; enzymatic activity, inhibited; activity, inhibited | process: transcription, induced; transcription, inhibited; signaling pathway regulation | protein binding: IRF3 (disrupted); MAVS (disrupted) | other binding: RNA (induced) | PMID 23499489; 28250012; 36113429
- K743 ubiquitylation: QWITENEkFAEVGVK | domain Helicase_C | function: activity, induced; molecular association, regulation | process: transcription, induced | protein binding: MDA5 (induced) | note: oligomerization, activation, induces antiviral innate immunity | PMID 28031478
- R822 dimethylation: AMVQARGrARADEST | function: molecular association, regulation | other binding: RNA (disrupted) | note: inhibition of inteferon production | PMID 37639603
- S828 phosphorylation: GRARADEsTYVLVAH | function: protein conformation | process: transcription, inhibited | note: disrupts MDA5 multimer formation | PMID 25865883
- K865 sumoylation: IHCVQNMkPEEYAHK | function: phosphorylation | note: dephosphorylation | PMID 28250012

Protein: IFIH1 (interferon induced with helicase C domain 1)
Protein type: Apoptosis; EC 3.6.4.13; Helicase
UniProt: Q9BYX4
